Subunit: KLHL3
Organism: Homo sapiens

Complexes listed under this subunit:
WNK4 x2, KLHL3 x2 [PDB; PDB:4ch9]
WNK3 x2, KLHL3 x2 [PDB; PDB:5nkp]